1,6-dinitropyrene
Homo sapiens, Comparative Toxicogenomics Database, MeSH C033309

1,6-dinitropyrene results in increased expression of mRNA:
- CYP1A1 (PMID 12107646)

Interactions in context:
- CYP3A4 protein affects the metabolism of 1,6-dinitropyrene (PMID 2180560)
